# Electrochemically Switchable Double-Gate Nanofluidic Logic Device as Biomimetic Ion Pumps (ES-DG-NF-IP) Family (TC 3.F.6)

Transporter Classification Database family. Class 3: Primary Active Transporters; subclass 3.F: .

Electrochemically Switchable Double-Gate Nanofluidic Logic Device as Biomimetic Ion Pumps (ES-DG-NF-IP) Family Biological ion pumps with two separate gates can actively transport ions against a concentration gradient. Developing an artificial nanofluidic device with multiple responsive sites is of great importance for improving its controllability over ion transport to further explore its logic function and mimic the biological process. Wu et al. 2021 proposed an electrochemical polymerization method to fabricate electrochemically switchable double-gate nanofluidic devices. The ion transport of the double-gate nanofluidic device can be in situ and reversibly switched among four different states. The logic function of this nanofluidic device was systematically investigated by assuming the gate state as the input and the transmembrane ionic conductance as the output. A biomimetic electrochemical ion pump was then established by alternately applying two different specific logic combinations, realizing an active ion transport under a concentration gradient. This work may inspire further studies to construct complex logical networks and explore bioinspired ion pump systems (Wu et al. 2021).